MNXR194552: reaction in the MetaNetX namespace

Reaction: L-2-aminopentanoate + 4-(2-aminophenyl)-2,4-dioxobutanoate = 2-oxopentanoate + L-kynurenine
Mass and charge balanced.

The same reaction in each source database:
- Rhea 66080: 2-oxopentanoate + L-kynurenine = L-2-aminopentanoate + 4-(2-aminophenyl)-2,4-dioxobutanoate
